COX4I1 (cytochrome c oxidase subunit IV isoform 1)
Signalling relations curated in SPIKE. Organism: Homo sapiens.

- Member of: Cox IV* (family)
- Upstream: MIR338 inhibits (-) COX4I1 [Aschrafi 2008, PMID 19020050]
- Interacts with: NELFCD (IP) [PMID 17353931]; MCL1 (IP) [PMID 19683529]; IKBKE (Y2H) [PMID 17145710]; TMBIM4 (Y2H) [PMID 17145710, 17353931]